Overview of pathways involved in aqp-8 regulation
Neuronal Chemosensation and Osmotic Stress Response Converge in the Regulation of aqp-8 in C. elegans. Carla Igual Gil, et al. Front Physiol. 2017;8:380. PMC5465262, F5

Overview of pathways involved in aqp-8 regulation. The overview illustrates the signaling pathways involved in aqp-8 regulation. Genes connected to or involved in the diverse pathways are depict in light blue. Represented in light gray are the identified components of osmotic stress response pathway leading to glycerol accumulation. A dashed line indicates the unknown components of the gpdh-1 activation pathway.

Possible Caenorhabditis elegans genes, matched automatically to the figure's text: gpa-6, odr-10, flp-27, osm-8, osm-9, ptr-23, elt-3, elt-2, aqp-8, gpdh-1
